Relations of Homo sapiens MIR3165 in Comparative Toxicogenomics Database, through Pathway Commons

MIR3165 is affected by sodium arsenite [PMID 34032870].